Caption: Engineering Pathway for the Biosynthesis of Artemisinic Acid (31) and Semisynthesis of Artemisinin (19) from Artemisinic Acid (31)
Paper: Joining Forces: Fermentation and Organic Synthesis for the Production of Complex Heterocycles. Claire M. Gober, et al. J Org Chem. ;81(21):10136-10144. PMC5096955, S4
Pathway figure: Engineering Pathway for the Biosynthesis of Artemisinic Acid (31) and Semisynthesis of Artemisinin (19) from Artemisinic Acid (31)
